# Mapk1 (mitogen activated protein kinase 1)

Organism: Rattus norvegicus
Source: PhosphoSitePlus kinase-substrate dataset
Notation: residue and position, then seven residues on each side, with modifiable residues in lower case

Substrates (47):
- Arc (activity-regulated cytoskeleton-associated protein): S206 PGEDGQPsPGVDTQI (in vitro); T368 QAAEPSVtPLPTEDE (in vitro); T380 EDETEALtPALTSES (in vitro)
- Bcl2l11 (Bcl2-like 11): S65 GPLAPPAsPGPFATR (in vivo, human kinase)
- Cacnb1 (calcium voltage-gated channel auxiliary subunit beta 1): S348 IVYIKITsPKVLQRL in Guanylate_kin (in vitro, human kinase); S161 CEVGFIPsPVKLDSL (in vitro, human kinase)
- Cacng2 (calcium voltage-gated channel auxiliary subunit gamma 2): T321 NTANRRTtPV_____ (in vitro, human kinase)
- Cryab (crystallin, alpha B): S45 FSTATSLsPFYLRPP in Crystallin (in vivo, human kinase)
- Cspg4 (chondroitin sulfate proteoglycan 4): T2314 ELLQFCRtPNPALRN (in vitro, mouse kinase); T2265 KHDVQVLtAKPRNGL (in vitro, mouse kinase); T2314 ELLQFCRtPNPALRN (in vivo, human kinase)
- Dcc (DCC netrin 1 receptor): T1187 IQSCQDLtPVSHSQS in Neogenin_C (in vitro, human kinase); S1267 QyPGILPsPTCGYPH in Neogenin_C (in vitro, human kinase); S1178 TDPAGRGsPIQSCQD in Neogenin_C (in vitro, human kinase)
- Dlg2 (discs large MAGUK scaffold protein 2): S323 KTSLPPIsPGRysPI in PDZ_assoc (in vivo, human kinase)
- Dlg4 (discs large MAGUK scaffold protein 4): T287 TDyPtAMtPTsPRRY in PDZ_assoc (in vitro, human kinase); S290 PtAMtPTsPRRYsPV in PDZ_assoc (in vitro, human kinase)
- Dusp6 (dual specificity phosphatase 6): S197 SATDSDGsPLSNSQP (in vivo)
- Eef2k (eukaryotic elongation factor-2 kinase): S358 GTEEKCGsPRIRTLs (in vitro, human kinase)
- Efnb3 (ephrin B3): S332 VQDGPPQsPPNIYYK (in vivo)
- Eif2b5 (eukaryotic translation initiation factor 2B subunit epsilon): S539 ELDsRAGsPQLDDIR (in vitro, human kinase)
- Eif4ebp1 (eukaryotic translation initiation factor 4E binding protein 1): S64 FLMECRNsPVAKtPP in eIF_4EBP (in vitro, human kinase); T45 GGtLFSttPGGtRII in eIF_4EBP (in vitro, human kinase); T36 PPGDYsttPGGtLFS in eIF_4EBP (in vitro, human kinase); S82 PTIPGVTsPTSDEPP in eIF_4EBP (in vitro, human kinase); T69 RNsPVAKtPPKDLPT in eIF_4EBP (in vitro, human kinase)
- Fos (Fos proto-oncogene, AP-1 transcription factor subunit): T325 TELEPLCtPVVTCtP (in vivo, mouse kinase); T331 CtPVVTCtPSCTTYT (in vitro, human kinase); T325 TELEPLCtPVVTCtP (in vitro, human kinase); T331 CtPVVTCtPSCTTYT (in vivo); S374 PSSDSLSsPTLLAL_ (in vivo)
- Gata4 (GATA binding protein 4): S105 AYTPPPVsPRFSFPG in GATA-N (in vivo, human kinase); S105 AYTPPPVsPRFSFPG in GATA-N (in vitro)
- Gja1 (gap junction protein, alpha 1): S282 TAPLsPMsPPGYkLV (in vitro, mouse kinase); S279 SSPTAPLsPMsPPGY (in vitro, mouse kinase); S255 HATTGPLsPskDCGs (in vitro, mouse kinase); S282 TAPLsPMsPPGYkLV (in vivo); S279 SSPTAPLsPMsPPGY (in vivo)
- Gorasp1 (golgi reassembly stacking protein 1): S277 EQLPGPGsPGHGTAD (in vivo and in vitro, human kinase); S277 EQLPGPGsPGHGTAD (in vitro)
- Gphn (gephyrin): S281 AsLSttPsEsPRAQA (in vivo, human kinase)
- Jun (Jun proto-oncogene, AP-1 transcription factor subunit): S246 PGETPPLsPIDMESQ (in vitro, human kinase)
- Jund (JunD proto-oncogene, AP-1 transcription factor subunit): S100 LGLLKLAsPELERLI in Jun (in vivo, human kinase); S100 LGLLKLAsPELERLI in Jun (in vivo)
- Kcnd2 (potassium voltage-gated channel subfamily D member 2): S616 EGDDRPEsPEYSGGN (in vitro, human kinase); T607 IPtPPVTtPEGDDRP (in vitro, human kinase); T602 TAIISIPtPPVTtPE (in vitro, human kinase)
- Klc1 (kinesin light chain 1): S460 YKACKVDsPTVTTTL (in vivo, human kinase)
- Mapk1 (mitogen activated protein kinase 1): T188 FLtEyVAtRWYRAPE in Pkinase (in vivo, human kinase); T183 HDHtGFLtEyVAtRW in Pkinase (in vitro); T188 FLtEyVAtRWYRAPE in Pkinase (in vitro); Y185 HtGFLtEyVAtRWYR in Pkinase (in vitro)
- Mapt (microtubule-associated protein tau): T516 ssPGsPGtPGsRSRt (in vitro, human kinase)
- Nr3c1 (nuclear receptor subfamily 3, group C, member 1): S246 LIDENLLsPLAGEDD in GCR (in vitro); T171 TSATGCAtPTEKEFP in GCR (in vitro)
- Nr4a1 (nuclear receptor subfamily 4, group A, member 1): T142 CSAPSPPtPNFQPSQ (in vitro, mouse kinase)
- Pak1 (p21 (RAC1) activated kinase 1): T211 VIEPLPVtPTRDVAT (in vivo and in vitro)
- Pard3 (par-3 family cell polarity regulator): S1116 ALNARPQsPREGHLM (in vitro, mouse kinase)
- Pcyt1a (phosphate cytidylyltransferase 1A, choline): S315 GRMLQAIsPKQsPss (in vivo, mouse kinase)
- Pde4d (phosphodiesterase 4D): S585 YQSTIPQsPSPAPDD (in vivo)
- Pias1 (protein inhibitor of activated STAT, 1): S503 LSLPHQAsPVSRTPS (in vitro, human kinase)
- Prdx6 (peroxiredoxin 6): T177 TASNPVAtPVDWKKG in 1-cysPrx_C (in vitro, human kinase)
- Pxn (paxillin): S130 KQKsAEPsPtVMSss in Paxillin (in vivo and in vitro, human kinase)
- Rab3ip (RAB3A interacting protein): S250 VLSSsPTsPTQEPLA in Sec2p (in vivo and in vitro, human kinase); S247 KTLVLSSsPTsPTQE in Sec2p (in vivo and in vitro, human kinase); S19 VNLAsPTsPDLLGVC (in vivo and in vitro, human kinase); S16 FHEVNLAsPTsPDLL (in vivo and in vitro, human kinase)
- Rims1 (regulating synaptic membrane exocytosis 1): S447 ARVsPPEsPRARAAA (in vitro, human kinase); S745 ISVIsPTsPGALKDA (in vitro, human kinase)
- Rps6ka1 (ribosomal protein S6 kinase A1): T359 DTEFTSRtPRDsPGI in Pkinase_C (in vitro, human kinase); S363 TSRtPRDsPGIPPsA in Pkinase_C (in vitro, human kinase); T573 AENGLLMtPCYTANF in Pkinase (in vitro, human kinase)
- Rps6kb1 (ribosomal protein S6 kinase B1): S447 GsPRtPVsPVKFsPG (in vitro, human kinase); S441 sPRRFIGsPRtPVsP (in vitro, human kinase); S434 SFEPKIRsPRRFIGs (in vitro, human kinase); T444 RFIGsPRtPVsPVKF (in vitro, human kinase)
- Scnn1b (sodium channel epithelial 1 subunit beta): T613 QTLPIPGtPPPNYDS (in vitro)
- Scnn1g (sodium channel epithelial 1 subunit gamma): T623 PGSTVPGtPPPRYNT (in vitro)
- Slc9a1 (solute carrier family 9 member A1): S775 MIRsKEPssPGTDDV (in vivo, human kinase); S776 IRsKEPssPGTDDVF (in vivo, human kinase)
- Sorbs3 (sorbin and SH3 domain containing 3): S593 DSPQLPTsPHLTTTA (in vitro)
- Syn1 (synapsin I): S62 stAAPVAsPAAPsPG (in vivo, human kinase); S67 VAsPAAPsPGSSGGG (in vivo, human kinase); S62 stAAPVAsPAAPsPG (in vivo); S549 PAARPPAsPsPQRQA (in vivo); S67 VAsPAAPsPGSSGGG (in vivo)
- Th (tyrosine hydroxylase): S31 KQAEAVtsPRFIGRR in TOH_N (in vitro, mouse kinase); S8 MPTPSAPsPQPKGFR in TOH_N (in vitro, human kinase); S31 KQAEAVtsPRFIGRR in TOH_N (in vitro, human kinase); S8 MPTPSAPsPQPKGFR in TOH_N (in vitro); S31 KQAEAVtsPRFIGRR in TOH_N (in vivo and in vitro)
- Trpv2 (transient receptor potential cation channel, subfamily V, member 2): S6 __MTSASsPPAFRLE (in vivo); S47 QREDRNSsPQIKVNL (in vivo); S37 QEPPPMEsPFQREDR (in vivo); S760 LPLQVLQsP______ (in vivo)
- Ubtf (upstream binding transcription factor): T117 DFPKKPLtPYFRFFM in HMG_box (in vivo and in vitro); T201 DIPEKPKtPQQLWYT in HMG_box (in vivo and in vitro)
- Zeb1 (zinc finger E-box binding homeobox 1): T867 DQNDSDCtPPKKKTR (in vivo, human kinase)
